Sulindac
Ovis aries, Comparative Toxicogenomics Database, MeSH D013467

Interactions in context:
- Sulindac analog binds to and results in decreased activity of PTGS1 protein (PMID 11844707)
- Sulindac binds to and results in decreased activity of PTGS1 protein (PMID 11844707)
